MNXR111042: R07385

Reaction: H(+) (MNXM1) + O-1-Alk-1-enyl-2-acyl-sn-glycero-3-phosphoethanolamine (MNXM728258) + H2O (WATER) = ethanolamine (MNXM218) + 2-Acyl-1-(1-alkenyl)-sn-glycero-3-phosphate (MNXM728924)
Mass and charge balanced.
Compounds:
- H(+) (MNXM1; mnx:PROTON), H, charge 1, SMILES [H+]
- O-1-Alk-1-enyl-2-acyl-sn-glycero-3-phosphoethanolamine (MNXM728258; keggC:C04756), C8H14NO7P*2, charge 0, SMILES [*]/C=C\OCC(COP(=O)(O)OCCN)OC([*])=O
- H2O (WATER; mnx:WATER), H2O, charge 0, SMILES [H]O[H]
- ethanolamine (MNXM218; chebi:57603), C2H8NO, charge 1, SMILES [NH3+]CCO
- 2-Acyl-1-(1-alkenyl)-sn-glycero-3-phosphate (MNXM728924; keggC:C15647), C6H9O7P*2, charge 0, SMILES [*]/C=C\OCC(COP(=O)(O)O)OC([*])=O
EC numbers: 3.1.4.4 (phospholipase D)

The same reaction in each source database:
- KEGG R07385: O-1-Alk-1-enyl-2-acyl-sn-glycero-3-phosphoethanolamine + H2O <=> 2-Acyl-1-(1-alkenyl)-sn-glycero-3-phosphate + Ethanolamine
- ModelSEED rxn07262 (R07385): H2O + Plasmenylethanolamine = H+ + Aminoethanol + 2-Acyl-1-(1-alkenyl)-sn-glycero-3-phosphate
- ModelSEED rxn33139 (rxn942_p): H2O + Plasmenylethanolamine = H+ + Aminoethanol + 2-Acyl-1-(1-alkenyl)-sn-glycero-3-phosphate
- ModelSEED rxn33140 (rxn942_v): H2O + Plasmenylethanolamine = H+ + Aminoethanol + 2-Acyl-1-(1-alkenyl)-sn-glycero-3-phosphate
